OPN4 (Homo sapiens): relations recorded in Comparative Toxicogenomics Database
This database curates links between chemicals and genes. Its gene-to-gene pairs are inferred by rule, often only because both genes are linked to the same chemical, so the cited papers may not show a direct effect.

OPN4 is affected by Aflatoxin B2 alpha [PMID 30157460]; CGP 52608 [PMID 28238834]; Resveratrol [PMID 23557933]; benzo[a]pyrene [PMID 27901495]; bisphenol A [PMID 31601247]; diazinon [PMID 22964155]; valproic acid [PMID 29154799].
OPN4 is in a complex with RORA.